Data on one enzyme class from the literature (BRENDA)

Hallahan, D.; West, J.; Wallsgrove, R.; Smiley, D.; Dawson, G.; Pickett, J.; Hamilton, J. Purification and characterization of an acyclic monoterpene primary alcohol:NADP+ oxidoreductase from catmint (Nepeta racemosa) (1995), Arch. Biochem. Biophys., 318, 105-112.
Organisms: Nepeta racemosa
Natural substrates and products: (6E)-8-hydroxygeraniol + 2 NADP+ -> (6E)-8-oxogeranial + 2 NADPH + 2 H+; (6E)-8-hydroxynerol + 2 NADP+ -> ? + 2 NADPH + 2 H+
Substrates and products: (6E)-8-hydroxygeraniol + 2 NADP+ -> (6E)-8-oxogeranial + 2 NADPH + 2 H+ (oxidization at C1 and C8, depending on numbering of the molecule, GC-MS product analysis); (6E)-8-hydroxynerol + 2 NADP+ -> ? + 2 NADPH + 2 H+ (oxidization at C1 and C8, depending on numbering of the molecule, GC-MS product analysis)
Cofactors: no activity with NAD+; NADP+ (dependent on)
Metals and ions: Zn2+ (the enzyme contains zinc ions)
Inhibitors (-): 1,10-phenanthroline (79% inhibition at 1.0 mM, 87% at 10 mM); 4-chloromercuribenzoate (complete inhibition at 1 mM and above); EDTA (44% inhibition at 100 mM); iodoacetamide (5% inhibition at 1.0 mM, 22% at 10 mM); NEM (55% inhibition at 1.0 mM, complete inhibition at 10 mM); Triton X-100 (potent inhibition at 0.01-0.1%)
KM: 0.018 mM for NADP+ (with 8-hydroxynerol, pH 9.5, 25°C)
Specific activity: 1417 µmol/min/mg (purified enzyme, pH 9.5, 25°C)
Function: metabolism (the enzyme plays a role in the biosynthesis of iridoid monoterpenes, e.g. (4aR,7S,7aS)-nepetalactone)
Localisation: soluble
Source tissue: leaf
Subunits: dimer (1 * 40000 + 1 x 42000, SDS-PAGE)
Molecular weight: 40000 Da (1 * 40000 + 1 x 42000, SDS-PAGE); 63000 Da (gel filtration)
pH optimum: 9.5
Temperature optimum: 25 °C (assay at)
Purification: native enzyme 1149fold from leaves to homogeneity by ultracentrifugation, ammonium sulfate fractionation, hydrophobic inetraction and anion exchange chromatography, affinity chromatography, and gel filtration
Application: plant (4aR,7S,7aS)-nepetalactone can be used for synthesis of (4aR,7S,7aS)-nepetalactol, an aphid pheromone, useful in aphid control

Ikeda, H.; Esaki, N.; Nakai, S.; Hashimoto, K.; Uesato, S.; Soda, K.; Fujita, T. Acyclic monoterpene primary alcohol:NADP+ oxidoreductase of Rauwolfia serpentina cells: the key enzyme in biosynthesis of monoterpene alcohols (1991), J. Biochem., 109, 341-347.
Organisms: Rauvolfia serpentina
Natural substrates and products: (6E)-8-hydroxygeraniol + 2 NADP+ <=> (6E)-8-oxogeranial + 2 NADPH + 2 H+ (10-hydroxygeraniol undergoes a reversible dehydrogenation to produce 8-oxogeraniol or 8-hydroxygeranial, which are oxidized further to give 8-oxogeranial, the direct precursor of iridodial); various branched-chain allylic primary alcohols, such as nerol, geraniol, and 8-hydroxygeraniol, are substrates, but ethanol is inert. The enzyme is also active with farnesol, 3-methyl-2-buten1-ol, citronellol, 4-isopropylbenzyl alcohol, trans-2-heptenol, and trans-2-hexenol. The enzyme exclusively transfers the pro-R hydrogen of NADPH to neral. No activity with linalool, 2,6-dimethyl-octane, iridodial, 1-octanol, 1-heptanol, 1-pentanol, 3-methyl-3-buten-1-ol, trans-crotyl alcohol, isopulegol, and menthol
Substrates and products: (6E)-8-hydroxygeraniol + 2 NADP+ <=> (6E)-8-oxogeranial + 2 NADPH + 2 H+; (6E)-8-hydroxynerol + 2 NADP+ <=> ? + 2 NADPH + 2 H+; geraniol + 2 NADP+ <=> ? + 2 NADPH + 2 H+; nerol + 2 NADP+ <=> ? + 2 NADPH + 2 H+
Cofactors: NADP+ (the enzyme exclusively requires NADP+ or NADPH as the cofactor); NADPH (the enzyme exclusively requires NADP+ or NADPH as the cofactor)
Metals and ions: the enzyme contains no Mo, Co, Cu, Fe, Mn, Mg, Ca, Se, Pt, and Au; Zn2+ (the enzyme contains zinc ions)
Inhibitors (-): iridodial; isopulegol; menthol (competitive against 8-hydroxygeraniol)
Ki: 0.53 mM for menthol (pH 9.0, 25°C, versus 8-hydroxygeraniol)
KM: steady-state kinetic studies show that the nerol dehydrogenation proceeds by an ordered Bi-Bi mechanism, NADP+ binds the enzyme first and then NADPH is the second product released from it, kinetic mechanism, overview
Specific activity: 2.7 µmol/min/mg (purified enzyme, pH 9.0, 25°C)
Function: metabolism (the acyclic monoterpene primary alcohol:NADP+ oxidoreductase of Rauwolfia serpentina is a key enzyme in biosynthesis of monoterpene alcohols in the plant)
Subunits: monomer (1 * 44000, SDS-PAGE)
Molecular weight: 44000 Da (1 * 44000, SDS-PAGE); 50000 Da (native enzyme, gel filtration)
pH optimum: 7 (reverse reaction assay at); 9 (forward reaction assay at)
Temperature optimum: 25 °C (assay at)
pI: 5.4 (isoelectric focusing)
Stability: the enzyme rapidly and irreversibly loses its activity when 1 mM dithiothreitol and 20% glycerol v/v are omitted from the enzyme solution
Storage: -20°C, purified enzyme, 20 mM Tris HCl, pH 8.0, 20% glycerol, 1 mM DTT, 6 months without loss of activity
Purification: native enzyme to homogeneity by ammonium sulfate fractionation, hydrophobic interaction, anion exchange, and AF-Red dye affinity chromatography followed by gel filtration

Campbell, A.; Bauchart, P.; Gold, N.D.; Zhu, Y.; De Luca, V.; Martin, V.J. Engineering of a nepetalactol-producing platform strain of Saccharomyces cerevisiae for the production of plant seco-iridoids (2016), ACS Synth. Biol., 5, 405-414 .
Organisms: 

Singh, S.K.; Patra, B.; Paul, P.; Liu, Y.; Pattanaik, S.; Yuan, L. BHLH iridoid synthesis 3 is a member of a bHLH gene cluster regulating terpenoid indole alkaloid biosynthesis in Catharanthus roseus (2021), Plant Direct, 5, e00305 .
Organisms: Catharanthus roseus
Function: metabolism (the enzyme is involved in the iridoid pathway)
Expression: up-regulated (the enzyme expression is activated by transcription factor BIS3, i.e. BHLH iridoid synthesis 3, a basic helix-loop-helix (bHLH) transcription factor and key regulators of plant specialized metabolites, including terpenoid indole alkaloids, in Catharanthus roseus plants. BIS3 is clustered with BIS2 and BIS1 in a bHLH gene cluster. Similar to the iridoid pathway genes, BIS3 is highly expressed in roots and induced by methyl jasmonate. Transactivation of the promoters is abolished when BIS3 is converted to a dominant repressor by fusing with the ERF-associated amphiphilic repression (EAR) sequence (BIS3-SRDX))
Localisation: protoplast
Source tissue: flower (low expression level); leaf (low expression level); root (high expression level); stem (low expression level)
Variants: BIS3 overexpression in Catharanthus roseus flower petal upregulates terpenoid indole alkaloid (TIA) pathway gene expression
Cloning: gene 8HGO, reporter plasmids for transient protoplast assays of enzyme expression are generated by cloning the GES, G10H, 8HGO, IS, IO, 7-DLGT, and 7DLH promoters upstream of a firefly luciferase (LUC) reporter and rbcS terminator

Enzyme: EC 1.1.1.324: 8-hydroxygeraniol dehydrogenase.
Synonyms: 10-hydroxygeraniol oxidoreductase, 8-hydroxygeraniol oxidoreductase, 8HGO, acyclic monoterpene primary alcohol:NADP+ oxidoreductase, ADH10, alcohol dehydrogenase 10, Cr10HGO, CrG10H, CYP76B10, G10H, SmG10H
KEGG pathways: Biosynthesis of secondary metabolites; Geraniol degradation; Monoterpenoid biosynthesis
MetaCyc pathways: geraniol and geranial biosynthesis; nepetalactone biosynthesis; secologanin and strictosidine biosynthesis
Hallahan 1995, Names used: acyclic monoterpene primary alcohol:NADP+ oxidoreductase
Ikeda 1991, Names used: acyclic monoterpene primary alcohol:NADP+ oxidoreductase
Campbell 2016, Names used: 10-hydroxygeraniol oxidoreductase []; Cr10HGO []
Singh 2021, Protein: 8HGO (W8JWV8)
Singh 2021, Names used: 8-hydroxygeraniol oxidoreductase; 8HGO; ADH10 (UniProt); alcohol dehydrogenase 10 (UniProt)